Complex: PRC1.3b complex
Species: Homo sapiens
Database: CORUM
Functions: regulation of DNA-templated transcription; PRC1 complex
Cell line: 293T-REx cells
Purification: cosedimentation through density gradient; tandem affinity purification
Reference: PMID 22325352

Subunits (10):
- AUTS2 (activator of transcription and developmental regulator AUTS2): Autism susceptibility gene 2 protein
- CSNK2A1 (casein kinase 2 alpha 1): Casein kinase II subunit alpha
- CSNK2A2 (casein kinase 2 alpha 2): Casein kinase II subunit alpha'
- CSNK2B (casein kinase 2 beta): Casein kinase II subunit beta
- FBRS (fibrosin): Probable fibrosin-1
- FBRSL1 (fibrosin like 1): Fibrosin-1-like protein
- PCGF3 (polycomb group ring finger 3): Polycomb group RING finger protein 3
- RING1 (ring finger protein 1): E3 ubiquitin-protein ligase RING1
- RNF2 (ring finger protein 2): E3 ubiquitin-protein ligase RING2
- YAF2 (YY1 associated factor 2): YY1-associated factor 2
